Glycogen biosynthesis in Shewanella baltica (strain OS185)

Class: Glycan biosynthesis

Member: 1,4-alpha-glucan branching enzyme GlgB, gene glgB (Shew185_1321), UniProt A6WKY2, EC 2.4.1.18
  Transfers a segment of a (1->4)-alpha-D-glucan chain to a primary hydroxy group in a similar glucan chain.
  Evidence for the pathway: by sequence model
Member: Glucose-1-phosphate adenylyltransferase, gene glgC (Shew185_1324), UniProt A6WKY5, EC 2.7.7.27
  alpha-D-glucose 1-phosphate + ATP + H(+) = ADP-alpha-D-glucose + diphosphate [RHEA:12120]
  Evidence for the pathway: by sequence model
